A lipid-related gene of Danio rerio (LIPID MAPS Proteome Database).

GO function: dolichyl-phosphate beta-D-mannosyltransferase activity (ISS); dolichyl-phosphate-mannose-protein mannosyltransferase activity (ISS)
GO process: GPI anchor biosynthetic process (ISS); protein mannosylation (ISS); protein O-linked mannosylation (ISS)
GO component: endoplasmic reticulum membrane (ISS)
Domains: Glycosyltransferase 2-like; Nucleotide-diphospho-sugar transferases

The entry described above is dpm1, dolichyl-phosphate mannosyltransferase polypeptide 1, catalytic subunit (Danio rerio).